OptFlux repository model iBT721: GlycolysisGluconeogenesis
Organism: Lactiplantibacillus plantarum WCFS1
1 reaction and 1 gene.

reaction | equation | compartment | EC | gene rule | PMID
PPS: phosphoenolpyruvate synthase | ATP + H2O + Pyruvate -> AMP + 2 H + Phosphoenolpyruvate + Phosphate | cytosol | 2.7.9.2 | lp_1912 | -